Reaction: NADH + H+ + 2,5-Dimethyl-1,4-benzoquinone <-> NAD+ + 2,5-Dimethylhydroquinone (SABIO-RK)

Enterococcus faecalis: NADH peroxidase (EC 1.11.1.1), npr (P37062). Source: Quinone reductase reaction catalyzed by Streptococcus faecalis NADH peroxidase (PMID 7756294).
  H+ + NADH + 2,5-Dimethyl-1,4-benzoquinone => 2,5-Dimethylhydroquinone + NAD+; rate law Michaelis-Menten; pH 7.5, 25 °C; kcat 3.9 ± 1.5 s^-1, kcat/Km(2,5-Dimethyl-1,4-benzoquinone) 5.7e+04 ± 6000 M^-1 s^-1, Km(2,5-Dimethyl-1,4-benzoquinone) 0.000205 ± 8.2e-05 M